Uroporphyrinogen decarboxylase (gene UROD, UniProt P06132, HMDBP00250, locus 1p34); also called UPD, URO-D

Organism: Homo sapiens
EC: 4.1.1.37
Location: Cytoplasm
General function: Involved in uroporphyrinogen decarboxylase activity
Specific function: Catalyzes the decarboxylation of four acetate groups of uroporphyrinogen-III to yield coproporphyrinogen-III.
Domains: URO-D (PF01208)

Reactions
reaction R03197 (experimental data)
reaction R04972 (experimental data)

Pathways
Acute Intermittent Porphyria (SMP00344); Congenital Erythropoietic Porphyria (CEP) or Gunther Disease (SMP00345); Hereditary Coproporphyria (HCP) (SMP00342); Porphyria Variegata (PV) (SMP00346); Porphyrin and chlorophyll metabolism (map00860); Porphyrin Metabolism (SMP00024); protoporphyrin-IX biosynthesis

Associated metabolites
Heme; Fe2+; Formyl-CoA; Uroporphyrinogen III; Uroporphyrinogen I; Coproporphyrinogen III; Heptacarboxylporphyrin I; Hexacarboxylporphyrin I; Porphinehexacarboxylic acid; Pentacarboxylporphyrin I; Hexacarboxylporphyrin III; Heptacarboxylporphyrin III; Coproporphyrinogen I; Coproporphyrin III (PMID 17139284, 17016423); Carbon dioxide

Gene Ontology
Biological process: small molecule metabolic process; liver development; response to ethanol; response to estradiol stimulus; response to amine stimulus; response to methylmercury; response to mercury ion; response to fungicide; cellular response to arsenic-containing substance; heme biosynthetic process; protoporphyrinogen IX biosynthetic process; response to iron ion; uroporphyrinogen III metabolic process
Cellular component: cytosol; nucleus; microtubule cytoskeleton
Function: catalytic activity; lyase activity; carbon-carbon lyase activity; carboxy-lyase activity; uroporphyrinogen decarboxylase activity
Molecular function: ferrous iron binding; uroporphyrinogen decarboxylase activity
Process: metabolic process; nitrogen compound metabolic process; tetrapyrrole metabolic process; porphyrin metabolic process; physiological process; metabolism; cellular metabolism; porphyrin biosynthetic process; heterocycle metabolism; porphyrin metabolism; porphyrin biosynthesis

References
PMID 14702039, PMID 15489334, PMID 16710414, PMID 19413330, PMID 3015909, PMID 8644733, PMID 3658695, PMID 2243121, PMID 9194196, PMID 9564029, PMID 11719352, PMID 14633982, PMID 3775362, PMID 2920211, PMID 1905636, PMID 1634232, PMID 8176248, PMID 7706766, PMID 8896428, PMID 9792863, PMID 10338097, PMID 10477430, PMID 11069625, PMID 11295834, PMID 12071824, PMID 15491440